# 7-alpha-hydroxysteroid dehydrogenase (hdhA, PA4022); also called 7-alpha-HSDH

Organism: Pseudomonas aeruginosa PAO1
General function: Involved in oxidoreductase activity
Specific function: 7-alpha-dehydroxylation of cholic acid, yielding deoxycholic acid and lithocholic acid, respectively. Highest affinity with taurochenodeoxycholic acid

## Reactions
2-Me-Branched-234-Sat-FALD + NAD+ + Water => 2-Me-Branched-234-Sat-FA + NADH + Hydrogen ion
Odd-Straight-Chain-234-Sat-FALD + NAD+ + Water => Odd-Straight-Chain-234-Sat-FA + NADH + Hydrogen ion
Aldehydes + NAD+ + Water => Carboxylates + NADH + Hydrogen ion
Aldehydes + NADP+ + Water => Carboxylates + NADPH + Hydrogen ion

## Metabolites
3-Alpha,7-alpha,12-alpha-trihydroxy-5-beta-cholanate; Cholic acid; NAD; NADH

## Gene Ontology
Function: binding; catalytic activity; oxidoreductase activity
Process: metabolic process; oxidation reduction